Caption: DNA repair pathways involved in CRISPR/Cas-induced DNA double-strand break repair. A: classical nonhomologous end joining (c-NHEJ) is a Ku-dependent DNA repair pathway that is active throughout the cell cycle. In the absence of a donor template, c-NHEJ generates insertions or deletions (INDELs; shown in red) in the genome. B: when a DNA double-strand break (DSB) is induced in the S or G2 phase of the cell cycle, homology-directed repair (HDR) can be triggered if a donor template is present (magenta), leading to precise repair of the genome. C: a Ku-independent microhomology-mediated end joining (MMEJ) pathway can be used for DNA DSB repair if the DNA breakage site shares sequence homology. MMEJ-mediated repair generates INDELs in the genome (red).
Paper: Myoediting: Toward Prevention of Muscular Dystrophy by Therapeutic Genome Editing. Yu Zhang, et al. Physiol Rev. 2018 Jul 1;98(3):1205-1240. PMC6335101, F3
Pathway figure: DNA repair pathways involved in CRISPR/Cas-induced DNA double-strand break repair
